MNXR106048: Resistance-Nodulation-Cell Division (RND)

Reaction: hydrogencarbonate [side 1] + cholate [side 2] + Glutathionyl-leuc4 [side 1] = hydrogencarbonate [side 2] + cholate [side 1] + Glutathionyl-leuc4 [side 2]
Mass and charge balanced. Transport between compartments.
Compounds:
- hydrogencarbonate (MNXM1094693; chebi:17544), CHO3, charge -1, SMILES [H]OC(=O)[O-]
- cholate (MNXM1371683; chebi:29747), C24H39O5, charge -1, SMILES C[C@H](CCC(=O)[O-])[C@H]1CC[C@H]2[C@@H]3[C@H](O)C[C@@H]4C[C@H](O)CC[C@]4(C)[C@H]3C[C@H](O)[C@]12C
- Glutathionyl-leuc4 (MNXM162246; biggM:HC02199)
EC numbers: 2.A.60.1.14

The same reaction in each source database:
- BiGG r2151 (Resistance-Nodulation-Cell Division (RND)): Bicarbonate [extracellular] + Cholate c [cytosol] + Glutathionyl-leuc4 [extracellular] = Bicarbonate [cytosol] + Cholate c [extracellular] + Glutathionyl-leuc4 [cytosol]
